RHEA:55904: 7-chloro-L-tryptophan 6-halogenase

Enzyme classification: EC 1.14.19.60, 7-chloro-L-tryptophan 6-halogenase
Equation: 7-chloro-L-tryptophan + FADH2 + chloride + O2 = 6,7-dichloro-L-tryptophan + FAD + 2 H2O
Left side:
- 7-chloro-L-tryptophan [7-chloro-L-tryptophan zwitterion]: CHEBI:58713; formula C11H11ClN2O2, charge 0; SMILES [NH3+][C@@H](Cc1c[nH]c2c(Cl)cccc12)C(=O)[O-]
- FADH2 [FADH2(2−)]: CHEBI:58307; formula C27H33N9O15P2, charge -2; SMILES Cc1cc2c(cc1C)N(C[C@H](O)[C@H](O)[C@H](O)COP(=O)([O-])OP(=O)([O-])OC[C@H]1O[C@@H](n3cnc4c(N)ncnc43)[C@H](O)[C@@H]1O)c1[nH]c(=O)[nH]c(=O)c1N2
- chloride: CHEBI:17996; formula Cl, charge -1; SMILES [Cl-]
- O2 [dioxygen]: CHEBI:15379; formula O2, charge 0; SMILES O=O
Right side:
- 6,7-dichloro-L-tryptophan [6,7-dichloro-L-tryptophan zwitterion]: CHEBI:139336; formula C11H10Cl2N2O2, charge 0; SMILES [NH3+][C@@H](Cc1c[nH]c2c(Cl)c(Cl)ccc12)C(=O)[O-]
- FAD [FAD(3−)]: CHEBI:57692; formula C27H30N9O15P2, charge -3; SMILES Cc1cc2nc3c(=O)[n-]c(=O)nc-3n(C[C@H](O)[C@H](O)[C@H](O)COP(=O)([O-])OP(=O)([O-])OC[C@H]3O[C@@H](n4cnc5c(N)ncnc54)[C@H](O)[C@@H]3O)c2cc1C
- 2 x H2O [water]: CHEBI:15377; formula H2O, charge 0; SMILES O
Reaction SMILES (left to right): [NH3+][C@@H](CC1=CNC2=C1C=CC=C2Cl)C(=O)[O-].CC1=CC2=C(C=C1C)N(C[C@H](O)[C@H](O)[C@H](O)COP(=O)([O-])OP(=O)([O-])OC[C@H]1O[C@@H](N3C=NC4=C3N=CN=C4N)[C@H](O)[C@@H]1O)C1=C(N2)C(=O)NC(=O)N1.[Cl-].O=O>>[NH3+][C@@H](CC1=CNC2=C1C=CC(Cl)=C2Cl)C(=O)[O-].CC1=CC2=C(C=C1C)N(C[C@H](O)[C@H](O)[C@H](O)COP(=O)([O-])OP(=O)([O-])OC[C@H]1O[C@@H](N3C=NC4=C3N=CN=C4N)[C@H](O)[C@@H]1O)C1=NC(=O)[N-]C(=O)C1=N2.[H]O[H].[H]O[H]
Status: approved, chemically balanced.
Cross-references: MetaCyc RXN-19122; KEGG R12034

Enzymes curated in Swiss-Prot (1 proteins, 1 organisms):
- Kutzneria sp. (strain 744): ktzR, 7-chloro-L-tryptophan 6-halogenase KtzR (A8CF74; physiological direction left-to-right; experimental; PMID:18828589)

Literature: PMID:18828589
